Reaction: 8-methyl-3-hydroxy-nonanoyl-ACP (MNXM10447) = 8-methyl-trans-non-2-enoyl-ACP (MNXM8221) + H2O (WATER)
Not balanced or not checked.

The same reaction in each source database:
- ModelSEED: 8-methyl-3-hydroxy-nonanoyl-ACP = H2O + 8-methyl-trans-non-2-enoyl-ACP

Names: 8-methyl-3-hydroxy-nonanoyl-ACP hydro-lyase
EC numbers: 4.2.1.0
Source identifiers: ModelSEED rxn05419
MetaNetX MNXR134916
